Tricarboxylic acid cycle in Vibrio cholerae serotype O1 (strain ATCC 39315 / El Tor Inaba N16961)

Class: Carbohydrate metabolism

Sub-pathway: succinate from succinyl-CoA (ligase route)
Step 1 of 1: Succinate--CoA ligase [ADP-forming] subunit beta, gene sucC (VC_2085), UniProt Q9KQB5, EC 6.2.1.5
  succinyl-CoA + ADP + phosphate => succinate + ATP + CoA [RHEA:17661]
  succinyl-CoA + GDP + phosphate => GTP + succinate + CoA [RHEA:22120]
  Cofactors: Mg(2+)
  Function: Succinyl-CoA synthetase functions in the citric acid cycle (TCA), coupling the hydrolysis of succinyl-CoA to the synthesis of either ATP or GTP and thus represents the only step of substrate-level phosphorylation in the TCA. The beta subunit provides nucleotide specificity of the enzyme and binds the substrate succinate, while the binding sites for coenzyme A and phosphate are found in the alpha subunit.
  Evidence for the pathway: by sequence model
